MNXR96272: Autotrophic Biomass Ecuation

Reaction: 0.63107 diphosphate [side 1] + 53.35 ADP [side 1] + 53.3462 phosphate [side 1] = BIOMASS [side 1] + 0.0016142 gamma-carotene [side 1] + 4.4667e-05 NADH [side 1] + 0.13735 UTP [side 1] + 0.0002233 (6R)-5,10-methylene-5,6,7,8-tetrahydrofolate [side 1] + 0.000223 (6R)-10-formyltetrahydrofolate [side 1] + 0.13259 GTP [side 1] + 0.1241 CTP [side 1] + 0.00022333 (6S)-5,6,7,8-tetrahydrofolate [side 1] + 0.000279 acetyl-CoA [side 1] + 0.000223 adenosylcob(III)alamin [side 1] + 9.8267e-05 succinyl-CoA [side 1] + 0.39075 L-alanine [side 1] + 3.1267e-05 malonyl-CoA [side 1] + 0.52501 L-leucine [side 1] + 0.000223 Fe(II)-heme o [side 1] + 0.085649 L-histidine [side 1] + 0.18658 L-asparagine [side 1] + 0.0034222 all-trans-beta-carotene [side 1] + 0.23611 L-proline [side 1] + 0.03327 putrescine [side 1] + 0.0067443 spermidine [side 1] + 0.004512 Ca(2+) [side 1] + 0.000223 S-adenosyl-L-methionine [side 1] + 0.000223 (6S)-5-methyl-5,6,7,8-tetrahydrofolate [side 1] + 0.0002233 FAD [side 1] + 0.1926 L-lysine [side 1] + 0.0016444 phylloquinone [side 1] + 0.23149 L-aspartate [side 1] + 0.0029056 all-trans-zeaxanthin [side 1] + 5.353e-05 undecaprenyl diphosphate [side 1] + 0.025228 lipid A disaccharide (E. coli) [side 1] + 0.006816 Fe(2+) [side 1] + 0.006816 Fe(3+) [side 1] + 0.25278 L-threonine [side 1] + 0.023887 Sulfoquinovosyldiacylglycerol (n-C16 0) [side 1] + 0.0017653 1,2-Diacyl-3-beta-D-galactosyl-sn-glycerol (n-C16 1) [side 1] + 0.030329 1,2-Diacyl-3-beta-D-galactosyl-sn-glycerol (n-C16) [side 1] + 7.8137e-05 1,2-Diacyl-3-beta-D-galactosyl-sn-glycerol (n-C18 0) [side 1] + 0.00072349 1,2-Diacyl-3-beta-D-galactosyl-sn-glycerol (n-C18 1) [side 1] + 0.00072349 1,2-Diacyl-3-beta-D-galactosyl-sn-glycerol (n-C18 1) [side 1] + 0.0096572 1,2-Diacyl-3-beta-D-galactosyl-sn-glycerol (n-C18 2) [side 1] + 0.014397 1,2-Diacyl-3-beta-D-galactosyl-sn-glycerol (n-C18 3) [side 1] + 7.2349e-05 1,2-Diacyl-3-beta-D-galactosyl-sn-glycerol (n-C18 3) [side 1] + 0.00043409 1,2-Diacyl-3-beta-D-galactosyl-sn-glycerol (n-C18 4) [side 1] + 0.025228 Peptidoglycan subunit of Synechocystis sp. PCC8603 [side 2] + 0.0015338 Digalactosyl-diacylglycerol(n-C16 1) [side 1] + 0.020767 Digalactosyl-diacylglycerol(n-C16) [side 1] + 0.0003552 Digalactosyl-diacylglycerol(n-C18 0) [side 1] + 0.00046418 Digalactosyl-diacylglycerol(n-C18 1) [side 1] + 0.00046418 Digalactosyl-diacylglycerol(n-C18 1) [side 1] + 0.0053017 Digalactosyl-diacylglycerol(n-C18 2) [side 1] + 0.011532 Digalactosyl-diacylglycerol(n-C18 3) [side 1] + 0.00015136 Digalactosyl-diacylglycerol(n-C18 3) [side 1] + 0.00062563 Digalactosyl-diacylglycerol(n-C18 4) [side 1] + 1e-06 Phosphatidylglycerol (dioctadec-6-9-12-15-tetraenoyl, n-C18 4) [side 1] + 1e-06 Phosphatidylglycerol (dioctadec-6-9-12-trienoyl, n-C18 3) [side 1] + 0.0012947 Phosphatidylglycerol (dioctadec-9-12-15-trienoyl, n-C18 3) [side 1] + 0.0051823 Phosphatidylglycerol (dioctadec-9-12-dienoyl, n-C18 2) [side 1] + 0.00051025 Phosphatidylglycerol (dioctadec-9-enoyl, n-C18 1) [side 1] + 0.0027596 Sulfoquinovosyldiacylglycerol (n-C16 1) [side 1] + 0.00052434 Sulfoquinovosyldiacylglycerol (n-C18 0) [side 1] + 0.0030684 Sulfoquinovosyldiacylglycerol (n-C18 1) [side 1] + 0.0030684 Sulfoquinovosyldiacylglycerol (n-C18 1) [side 1] + 0.0081564 Sulfoquinovosyldiacylglycerol (n-C18 2) [side 1] + 0.00025246 Sulfoquinovosyldiacylglycerol (n-C18 3) [side 1] + 0.00034956 Sulfoquinovosyldiacylglycerol (n-C18 3) [side 1] + 1e-06 Sulfoquinovosyldiacylglycerol (n-C18 4) [side 1] + 0.31019 L-valine [side 1] + 0.003029 Mn(2+) [side 1] + 0.00022333 heme b [side 1] + 0.00022333 riboflavin [side 1] + 0.00026324 (+)-alpha-tocopherol [side 1] + 0.003787 Na(+) [side 1] + 0.026311 dATP [side 1] + 0.33982 glycine [side 1] + 0.000223 chorismate [side 1] + 0.024092 dGTP [side 1] + 0.0025182 echinenone [side 1] + 0.024022 dCTP [side 1] + 0.25602 L-glutamine [side 1] + 0.026402 dTTP [side 1] + 53.4862 ATP [side 1] + 1.4478e-05 beta-tocopherol [side 1] + 0.000223 glutathione [side 1] + 0.00022376 delta-tocopherol [side 1] + 0.003787 sulfate [side 1] + 0.00011167 NADP(+) [side 1] + 0.0075733 Mg(2+) [side 1] + 0.0030293 molybdate [side 1] + 0.0001675 CoA [side 1] + 0.28889 L-isoleucine [side 1] + 0.003008 Zn(2+) [side 1] + 0.01136 NH4(+) [side 1] + 0.003008 Cu(2+) [side 1] + 0.00051025 Phosphatidylglycerol (dioctadec-11-enoyl, n-C18:1) [side 1] + 1.4478e-05 Gamma-Tocopherol [side 1] + 0.0079965 dipalmitoyl phosphatidylglycerol [side 1] + 0.021191 Chlorophyll a [side 1] + 0.00027416 distearoyl phosphatidylglycerol [side 1] + 0.26713 L-serine [side 1] + 0.000223 Heme A [side 1] + 0.045834 L-cysteine [side 1] + 0.21031 Glycogen [side 1] + 0.000335 NADPH [side 1] + 0.090279 L-methionine [side 1] + 0.23195 L-arginine [side 1] + 0.00013632 Phosphatidylglycerol (dihexadec-9-enoyl, n-C16:1) [side 1] + 0.27871 L-glutamate [side 1] + 0.071297 L-tryptophan [side 1] + 0.18473 L-phenylalanine [side 1] + 0.13426 L-tyrosine [side 1] + 0.0017867 NAD(+) [side 1] + 0.0030293 Co(2+) [side 1] + 0.1692 K(+) [side 1] + 48.7499 H2O [side 1]
Not balanced or not checked. Transport between compartments.
Compounds:
- diphosphate (MNXM11; chebi:33019), HO7P2, charge -3, SMILES [H]OP(=O)([O-])OP(=O)([O-])[O-]
- ADP (MNXM40333; chebi:456216), C10H12N5O10P2, charge -3, SMILES NC1=NC=NC2=C1N=CN2[C@@H]1O[C@H](COP(=O)([O-])OP(=O)([O-])[O-])[C@@H](O)[C@H]1O
- phosphate (MNXM9; chebi:43474), HO4P, charge -2, SMILES [H]OP(=O)([O-])[O-]
- BIOMASS (BIOMASS; mnx:BIOMASS)
- gamma-carotene (MNXM1048; chebi:27740), C40H56, charge 0, SMILES CC(C)=CCC/C(C)=C/C=C/C(C)=C/C=C/C(C)=C/C=C/C=C(C)/C=C/C=C(C)/C=C/C1=C(C)CCCC1(C)C
- NADH (MNXM10; chebi:57945), C21H27N7O14P2, charge -2, SMILES NC(=O)C1=CN([C@@H]2O[C@H](COP(=O)([O-])OP(=O)([O-])OC[C@H]3O[C@@H](N4C=NC5=C4N=CN=C5N)[C@H](O)[C@@H]3O)[C@@H](O)[C@H]2O)C=CC1
- UTP (MNXM1101474; chebi:46398), C9H11N2O15P3, charge -4, SMILES O=C1C=CN([C@@H]2O[C@H](COP(=O)([O-])OP(=O)([O-])OP(=O)([O-])[O-])[C@@H](O)[C@H]2O)C(=O)N1
- (6R)-5,10-methylene-5,6,7,8-tetrahydrofolate (MNXM1102150; chebi:15636), C20H21N7O6, charge -2, SMILES NC1=NC2=C(C(=O)N1)N1CN(C3=CC=C(C(=O)N[C@@H](CCC(=O)[O-])C(=O)[O-])C=C3)C[C@H]1CN2
- (6R)-10-formyltetrahydrofolate (MNXM1102376; chebi:195366), C20H21N7O7, charge -2, SMILES NC1=NC2=C(N[C@@H](CN(C=O)C3=CC=C(C(=O)N[C@@H](CCC(=O)[O-])C(=O)[O-])C=C3)CN2)C(=O)N1
- GTP (MNXM1103553; chebi:37565), C10H12N5O14P3, charge -4, SMILES NC1=NC2=C(N=CN2[C@@H]2O[C@H](COP(=O)([O-])OP(=O)([O-])OP(=O)([O-])[O-])[C@@H](O)[C@H]2O)C(=O)N1
- CTP (MNXM1103718; chebi:37563), C9H12N3O14P3, charge -4, SMILES NC1=NC(=O)N([C@@H]2O[C@H](COP(=O)([O-])OP(=O)([O-])OP(=O)([O-])[O-])[C@@H](O)[C@H]2O)C=C1
- (6S)-5,6,7,8-tetrahydrofolate (MNXM1103936; chebi:57453), C19H21N7O6, charge -2, SMILES NC1=NC2=C(N[C@@H](CNC3=CC=C(C(=O)N[C@@H](CCC(=O)[O-])C(=O)[O-])C=C3)CN2)C(=O)N1
- acetyl-CoA (MNXM1104266; chebi:57288), C23H34N7O17P3S, charge -4, SMILES CC(=O)SCCNC(=O)CCNC(=O)[C@H](O)C(C)(C)COP(=O)([O-])OP(=O)([O-])OC[C@H]1O[C@@H](N2C=NC3=C2N=CN=C3N)[C@H](O)[C@@H]1OP(=O)([O-])[O-]
- adenosylcob(III)alamin (MNXM1104551; chebi:18408), C72H100CoN18O17P, charge 0, SMILES CC1=CC2=C(C=C1C)[N+]1=CN2[C@H]2O[C@H](CO)[C@@H](OP(=O)([O-])O[C@H](C)CNC(=O)CC[C@@]3(C)C4=C(C)C5=[N+]6C(=CC7=[N+]8C(=C(C)C9=[N+]%10[C@@](C)([C@@H]([C@@H]3CC(N)=O)N4[Co-3]168%10C[C@H]1O[C@@H](N3C=NC4=C3N=CN=C4N)[C@H](O)[C@@H]1O)[C@@](C)(CC(N)=O)[C@@H]9CCC(N)=O)[C@@](C)(CC(N)=O)[C@@H]7CCC(N)=O)C(C)(C)[C@@H]5CCC(N)=O)[C@H]2O
- succinyl-CoA (MNXM1104774; chebi:57292), C25H35N7O19P3S, charge -5, SMILES CC(C)(COP(=O)([O-])OP(=O)([O-])OC[C@H]1O[C@@H](N2C=NC3=C2N=CN=C3N)[C@H](O)[C@@H]1OP(=O)([O-])[O-])[C@@H](O)C(=O)NCCC(=O)NCCSC(=O)CCC(=O)[O-]
- L-alanine (MNXM1105732; chebi:57972), C3H7NO2, charge 0, SMILES C[C@H]([NH3+])C(=O)[O-]
- malonyl-CoA (MNXM1106093; chebi:57384), C24H33N7O19P3S, charge -5, SMILES CC(C)(COP(=O)([O-])OP(=O)([O-])OC[C@H]1O[C@@H](N2C=NC3=C2N=CN=C3N)[C@H](O)[C@@H]1OP(=O)([O-])[O-])[C@@H](O)C(=O)NCCC(=O)NCCSC(=O)CC(=O)[O-]
- L-leucine (MNXM1106761; chebi:57427), C6H13NO2, charge 0, SMILES CC(C)C[C@H]([NH3+])C(=O)[O-]
- Fe(II)-heme o (MNXM1107744; chebi:60530), C49H56FeN4O5, charge -2, SMILES C=CC1=C(C)C2=[N+]3C1=CC1=C(C)C(CCC(=O)[O-])=C4C=C5C(CCC(=O)[O-])=C(C)C6=[N+]5[Fe-2]3(N3C(=C6)C(C)=C([C@@H](O)CC/C=C(\C)CC/C=C(\C)CCC=C(C)C)C3=C2)N14
- L-histidine (MNXM1107769; chebi:57595), C6H9N3O2, charge 0, SMILES [NH3+][C@@H](CC1=CNC=N1)C(=O)[O-]
- L-asparagine (MNXM1107821; chebi:58048), C4H8N2O3, charge 0, SMILES NC(=O)C[C@H]([NH3+])C(=O)[O-]
- all-trans-beta-carotene (MNXM1108250; chebi:17579), C40H56, charge 0, SMILES CC1=C(/C=C/C(C)=C/C=C/C(C)=C/C=C/C=C(C)/C=C/C=C(C)/C=C/C2=C(C)CCCC2(C)C)C(C)(C)CCC1
- L-proline (MNXM114; chebi:60039), C5H9NO2, charge 0, SMILES O=C([O-])[C@@H]1CCC[NH2+]1
- putrescine (MNXM118; chebi:326268), C4H14N2, charge 2, SMILES [NH3+]CCCC[NH3+]
- spermidine (MNXM124; chebi:57834), C7H22N3, charge 3, SMILES [NH3+]CCCC[NH2+]CCC[NH3+]
- Ca(2+) (MNXM128; chebi:29108), Ca, charge 2, SMILES [Ca+2]
- S-adenosyl-L-methionine (MNXM1363767; chebi:59789), C15H23N6O5S, charge 1, SMILES C[S+](CC[C@H]([NH3+])C(=O)[O-])C[C@H]1O[C@@H](N2C=NC3=C2N=CN=C3N)[C@H](O)[C@@H]1O
- (6S)-5-methyl-5,6,7,8-tetrahydrofolate (MNXM1363963; chebi:18608), C20H23N7O6, charge -2, SMILES CN1C2=C(N=C(N)NC2=O)NC[C@@H]1CNC1=CC=C(C(=O)N[C@@H](CCC(=O)[O-])C(=O)[O-])C=C1
- FAD (MNXM1364149; chebi:57692), C27H33N9O15P2, charge 0, SMILES CC1=CC2=C(C=C1C)N(C[C@H](O)[C@H](O)[C@H](O)COP(=O)(O)OP(=O)(O)OC[C@H]1O[C@@H](N3C=NC4=C3N=CN=C4N)[C@H](O)[C@@H]1O)C1=NC(=O)NC(=O)C1=N2
- L-lysine (MNXM1364268; chebi:32551), C6H15N2O2, charge 1, SMILES [NH3+]CCCC[C@H]([NH3+])C(=O)[O-]
- phylloquinone (MNXM1364296; chebi:18067), C31H46O2, charge 0, SMILES CC1=C(C/C=C(\C)CCC[C@H](C)CCC[C@H](C)CCCC(C)C)C(=O)C2=C(C=CC=C2)C1=O
- L-aspartate (MNXM1364497; chebi:29991), C4H6NO4, charge -1, SMILES [NH3+][C@@H](CC(=O)[O-])C(=O)[O-]
- all-trans-zeaxanthin (MNXM1364630; chebi:27547), C40H56O2, charge 0, SMILES CC1=C(/C=C/C(C)=C/C=C/C(C)=C/C=C/C=C(C)/C=C/C=C(C)/C=C/C2=C(C)C[C@@H](O)CC2(C)C)C(C)(C)C[C@H](O)C1
- undecaprenyl diphosphate (MNXM1364680; chebi:53042), C55H92O7P2, charge 0, SMILES CC(C)=CCCC(C)=CCCC(C)=CCCC(C)=CCCC(C)=CCCC(C)=CCCC(C)=CCCC(C)=CCCC(C)=CCCC(C)=CCCC(C)=CCOP(=O)(O)OP(=O)(O)O
- lipid A disaccharide (E. coli) (MNXM1370477; chebi:58466), C68H127N2O20P, charge -2, SMILES CCCCCCCCCCC[C@@H](O)CC(=O)N[C@H]1[C@H](OC[C@H]2O[C@H](OP(=O)([O-])[O-])[C@H](NC(=O)C[C@H](O)CCCCCCCCCCC)[C@@H](OC(=O)C[C@H](O)CCCCCCCCCCC)[C@@H]2O)O[C@H](CO)[C@@H](O)[C@@H]1OC(=O)C[C@H](O)CCCCCCCCCCC
- Fe(2+) (MNXM1370983; chebi:29033), Fe, charge 2, SMILES [Fe+2]
- Fe(3+) (MNXM1370984; chebi:29034), Fe, charge 3, SMILES [Fe+3]
- L-threonine (MNXM142; chebi:57926), C4H9NO3, charge 0, SMILES C[C@@H](O)[C@H]([NH3+])C(=O)[O-]
- Sulfoquinovosyldiacylglycerol (n-C16 0) (MNXM146235; biggM:sqdg160)
- 1,2-Diacyl-3-beta-D-galactosyl-sn-glycerol (n-C16 1) (MNXM146469; biggM:mgdg161)
- 1,2-Diacyl-3-beta-D-galactosyl-sn-glycerol (n-C16) (MNXM146470; biggM:mgdg160)
- 1,2-Diacyl-3-beta-D-galactosyl-sn-glycerol (n-C18 0) (MNXM146471; biggM:mgdg180)
- 1,2-Diacyl-3-beta-D-galactosyl-sn-glycerol (n-C18 1) (MNXM146472; biggM:mgdg181)
- 1,2-Diacyl-3-beta-D-galactosyl-sn-glycerol (n-C18 1) (MNXM146473; biggM:mgdg181_9)
- 1,2-Diacyl-3-beta-D-galactosyl-sn-glycerol (n-C18 2) (MNXM146474; biggM:mgdg182_9_12)
- 1,2-Diacyl-3-beta-D-galactosyl-sn-glycerol (n-C18 3) (MNXM146475; biggM:mgdg183_6_9_12)
- 1,2-Diacyl-3-beta-D-galactosyl-sn-glycerol (n-C18 3) (MNXM146476; biggM:mgdg183_9_12_15)
- 1,2-Diacyl-3-beta-D-galactosyl-sn-glycerol (n-C18 4) (MNXM146477; biggM:mgdg184_6_9_12_15)
- Peptidoglycan subunit of Synechocystis sp. PCC8603 (MNXM146607; biggM:peptido_syn)
- Digalactosyl-diacylglycerol(n-C16 1) (MNXM147087; biggM:dgdg161)
- Digalactosyl-diacylglycerol(n-C16) (MNXM147088; biggM:dgdg160)
- Digalactosyl-diacylglycerol(n-C18 0) (MNXM147089; biggM:dgdg180)
- Digalactosyl-diacylglycerol(n-C18 1) (MNXM147090; biggM:dgdg181)
- Digalactosyl-diacylglycerol(n-C18 1) (MNXM147091; biggM:dgdg181_9)
- Digalactosyl-diacylglycerol(n-C18 2) (MNXM147092; biggM:dgdg182_9_12)
- Digalactosyl-diacylglycerol(n-C18 3) (MNXM147093; biggM:dgdg183_6_9_12)
- Digalactosyl-diacylglycerol(n-C18 3) (MNXM147094; biggM:dgdg183_9_12_15)
- Digalactosyl-diacylglycerol(n-C18 4) (MNXM147095; biggM:dgdg184_6_9_12_15)
- Phosphatidylglycerol (dioctadec-6-9-12-15-tetraenoyl, n-C18 4) (MNXM147280; biggM:pg184_6_9_12_15)
- Phosphatidylglycerol (dioctadec-6-9-12-trienoyl, n-C18 3) (MNXM147281; biggM:pg183_6_9_12)
- Phosphatidylglycerol (dioctadec-9-12-15-trienoyl, n-C18 3) (MNXM147282; biggM:pg183_9_12_15)
- Phosphatidylglycerol (dioctadec-9-12-dienoyl, n-C18 2) (MNXM147283; biggM:pg182_9_12)
- Phosphatidylglycerol (dioctadec-9-enoyl, n-C18 1) (MNXM147284; biggM:pg181_9)
- Sulfoquinovosyldiacylglycerol (n-C16 1) (MNXM147312; biggM:sqdg161)
- Sulfoquinovosyldiacylglycerol (n-C18 0) (MNXM147313; biggM:sqdg180)
- Sulfoquinovosyldiacylglycerol (n-C18 1) (MNXM147314; biggM:sqdg181)
- Sulfoquinovosyldiacylglycerol (n-C18 1) (MNXM147315; biggM:sqdg181_9)
- Sulfoquinovosyldiacylglycerol (n-C18 2) (MNXM147316; biggM:sqdg182_9_12)
- Sulfoquinovosyldiacylglycerol (n-C18 3) (MNXM147317; biggM:sqdg183_6_9_12)
- Sulfoquinovosyldiacylglycerol (n-C18 3) (MNXM147318; biggM:sqdg183_9_12_15)
- Sulfoquinovosyldiacylglycerol (n-C18 4) (MNXM147319; biggM:sqdg184_6_9_12_15)
- L-valine (MNXM199; chebi:57762), C5H11NO2, charge 0, SMILES CC(C)[C@H]([NH3+])C(=O)[O-]
- Mn(2+) (MNXM2255; chebi:29035), Mn, charge 2, SMILES [Mn+2]
- heme b (MNXM249; chebi:60344), C34H30FeN4O4, charge -2, SMILES C=CC1=C(C)C2=CC3=C(C=C)C(C)=C4C=C5C(C)=C(CCC(=O)[O-])C6=[N+]5[Fe-2]5(N7C(=CC1=[N+]25)C(C)=C(CCC(=O)[O-])C7=C6)N43
- riboflavin (MNXM270; chebi:57986), C17H19N4O6, charge -1, SMILES CC1=C(C)C=C2C(=C1)N=C1C(=O)[N-]C(=O)N=C1N2C[C@H](O)[C@H](O)[C@H](O)CO
- (+)-alpha-tocopherol (MNXM2741; chebi:18145), C29H50O2, charge 0, SMILES CC1=C(O)C(C)=C2CC[C@@](C)(CCC[C@H](C)CCC[C@H](C)CCCC(C)C)OC2=C1C
- Na(+) (MNXM27; chebi:29101), Na, charge 1, SMILES [Na+]
- dATP (MNXM286; chebi:61404), C10H12N5O12P3, charge -4, SMILES NC1=NC=NC2=C1N=CN2[C@H]1C[C@H](O)[C@@H](COP(=O)([O-])OP(=O)([O-])OP(=O)([O-])[O-])O1
- glycine (MNXM29; chebi:57305), C2H5NO2, charge 0, SMILES [NH3+]CC(=O)[O-]
- chorismate (MNXM337; chebi:29748), C10H8O6, charge -2, SMILES C=C(O[C@@H]1C=C(C(=O)[O-])C=C[C@H]1O)C(=O)[O-]
- dGTP (MNXM344; chebi:61429), C10H12N5O13P3, charge -4, SMILES NC1=NC2=C(N=CN2[C@H]2C[C@H](O)[C@@H](COP(=O)([O-])OP(=O)([O-])OP(=O)([O-])[O-])O2)C(=O)N1
- echinenone (MNXM3591; chebi:4746), C40H54O, charge 0, SMILES CC1=C(/C=C/C(C)=C/C=C/C(C)=C/C=C/C=C(C)/C=C/C=C(C)/C=C/C2=C(C)C(=O)CCC2(C)C)C(C)(C)CCC1
- dCTP (MNXM360; chebi:61481), C9H12N3O13P3, charge -4, SMILES NC1=NC(=O)N([C@H]2C[C@H](O)[C@@H](COP(=O)([O-])OP(=O)([O-])OP(=O)([O-])[O-])O2)C=C1
- L-glutamine (MNXM37; chebi:58359), C5H10N2O3, charge 0, SMILES NC(=O)CC[C@H]([NH3+])C(=O)[O-]
- dTTP (MNXM394; chebi:37568), C10H13N2O14P3, charge -4, SMILES CC1=CN([C@H]2C[C@H](O)[C@@H](COP(=O)([O-])OP(=O)([O-])OP(=O)([O-])[O-])O2)C(=O)NC1=O
- ATP (MNXM3; chebi:30616), C10H12N5O13P3, charge -4, SMILES NC1=NC=NC2=C1N=CN2[C@@H]1O[C@H](COP(=O)([O-])OP(=O)([O-])OP(=O)([O-])[O-])[C@@H](O)[C@H]1O
- beta-tocopherol (MNXM4488; chebi:47771), C28H48O2, charge 0, SMILES CC1=C2O[C@](C)(CCC[C@H](C)CCC[C@H](C)CCCC(C)C)CCC2=C(C)C(O)=C1
- glutathione (MNXM490899; chebi:57925), C10H16N3O6S, charge -1, SMILES [NH3+][C@@H](CCC(=O)N[C@@H](CS)C(=O)NCC(=O)[O-])C(=O)[O-]
- delta-tocopherol (MNXM5121; chebi:47772), C27H46O2, charge 0, SMILES CC1=C2O[C@](C)(CCC[C@H](C)CCC[C@H](C)CCCC(C)C)CCC2=CC(O)=C1
- sulfate (MNXM58; chebi:16189), O4S, charge -2, SMILES O=S(=O)([O-])[O-]
- NADP(+) (MNXM5; chebi:58349), C21H25N7O17P3, charge -3, SMILES NC(=O)C1=CC=C[N+]([C@@H]2O[C@H](COP(=O)([O-])OP(=O)([O-])OC[C@H]3O[C@@H](N4C=NC5=C4N=CN=C5N)[C@H](OP(=O)([O-])[O-])[C@@H]3O)[C@@H](O)[C@H]2O)=C1
- Mg(2+) (MNXM653; chebi:18420), Mg, charge 2, SMILES [Mg+2]
- molybdate (MNXM726092; chebi:36264), MoO4, charge -2, SMILES O=[Mo](=O)([O-])[O-]
- CoA (MNXM727276; chebi:57287), C21H32N7O16P3S, charge -4, SMILES CC(C)(COP(=O)([O-])OP(=O)([O-])OC[C@H]1O[C@@H](N2C=NC3=C2N=CN=C3N)[C@H](O)[C@@H]1OP(=O)([O-])[O-])[C@@H](O)C(=O)NCCC(=O)NCCS
- L-isoleucine (MNXM728337; chebi:58045), C6H13NO2, charge 0, SMILES CC[C@H](C)[C@H]([NH3+])C(=O)[O-]
- Zn(2+) (MNXM729215; chebi:29105), Zn, charge 2, SMILES [Zn+2]
- NH4(+) (MNXM729302; chebi:28938), H4N, charge 1, SMILES [H][N+]([H])([H])[H]
- Cu(2+) (MNXM731166; chebi:29036), Cu, charge 2, SMILES [Cu+2]
- Phosphatidylglycerol (dioctadec-11-enoyl, n-C18:1) (MNXM731815; biggM:pg181), C42H78O10P, charge -1, SMILES CCCCCCC=CCCCCCCCCCC(=O)OCC(COP(=O)([O-])OCC(O)CO)OC(=O)CCCCCCCCCC=CCCCCCC
- Gamma-Tocopherol (MNXM733036; biggM:gtocophe)
- dipalmitoyl phosphatidylglycerol (MNXM734041; chebi:60724), C38H75O10P, charge 0, SMILES CCCCCCCCCCCCCCCC(=O)OCC(COP(=O)(O)OCC(O)CO)OC(=O)CCCCCCCCCCCCCCC
- Chlorophyll a (MNXM736583; biggM:cholphya)
- distearoyl phosphatidylglycerol (MNXM737492; chebi:61056), C42H83O10P, charge 0, SMILES CCCCCCCCCCCCCCCCCC(=O)OCC(COP(=O)(O)OCC(O)CO)OC(=O)CCCCCCCCCCCCCCCCC
- L-serine (MNXM737787; chebi:33384), C3H7NO3, charge 0, SMILES [NH3+][C@@H](CO)C(=O)[O-]
- Heme A (MNXM737850; keggC:C15670), C49H56FeN4O6, charge 0, SMILES C=CC1=C(C)/C2=C/C3=C(C(O)CC/C=C(\C)CC/C=C(\C)CCC=C(C)C)C(C)=C4/C=C5\N=C(/C=C6C(/CCC(=O)O)=C(C)/C(=C/C1=N2)N/6[Fe]N43)C(CCC(=O)O)=C5C=O
- L-cysteine (MNXM738068; chebi:35235), C3H7NO2S, charge 0, SMILES [NH3+][C@@H](CS)C(=O)[O-]
- Glycogen (MNXM738130; biggM:glycogen), C24H42O21, charge 0, SMILES OCC1OC(OC2C(CO)OC(OC3C(CO)OC(OC4C(CO)OC(O)C(O)C4O)C(O)C3O)C(O)C2O)C(O)C(O)C1O
- NADPH (MNXM738702; chebi:57783), C21H26N7O17P3, charge -4, SMILES NC(=O)C1=CN([C@@H]2O[C@H](COP(=O)([O-])OP(=O)([O-])OC[C@H]3O[C@@H](N4C=NC5=C4N=CN=C5N)[C@H](OP(=O)([O-])[O-])[C@@H]3O)[C@@H](O)[C@H]2O)C=CC1
- L-methionine (MNXM738804; chebi:57844), C5H11NO2S, charge 0, SMILES CSCC[C@H]([NH3+])C(=O)[O-]
- L-arginine (MNXM739527; chebi:32682), C6H15N4O2, charge 1, SMILES NC(=[NH2+])NCCC[C@H]([NH3+])C(=O)[O-]
- Phosphatidylglycerol (dihexadec-9-enoyl, n-C16:1) (MNXM739991; biggM:pg161), C38H70O10P, charge -1, SMILES CCCCCCC=CCCCCCCCC(=O)OCC(COP(=O)([O-])OCC(O)CO)OC(=O)CCCCCCCC=CCCCCCC
- L-glutamate (MNXM741173; chebi:29985), C5H8NO4, charge -1, SMILES [NH3+][C@@H](CCC(=O)[O-])C(=O)[O-]
- L-tryptophan (MNXM741553; chebi:57912), C11H12N2O2, charge 0, SMILES [NH3+][C@@H](CC1=CNC2=C1C=CC=C2)C(=O)[O-]
- L-phenylalanine (MNXM741664; chebi:58095), C9H11NO2, charge 0, SMILES [NH3+][C@@H](CC1=CC=CC=C1)C(=O)[O-]
- L-tyrosine (MNXM76; chebi:58315), C9H11NO3, charge 0, SMILES [NH3+][C@@H](CC1=CC=C(O)C=C1)C(=O)[O-]
- NAD(+) (MNXM8; chebi:57540), C21H26N7O14P2, charge -1, SMILES NC(=O)C1=CC=C[N+]([C@@H]2O[C@H](COP(=O)([O-])OP(=O)([O-])OC[C@H]3O[C@@H](N4C=NC5=C4N=CN=C5N)[C@H](O)[C@@H]3O)[C@@H](O)[C@H]2O)=C1
- Co(2+) (MNXM90960; chebi:48828), Co, charge 2, SMILES [Co+2]
- K(+) (MNXM95; chebi:29103), K, charge 1, SMILES [K+]
- H2O (WATER; mnx:WATER), H2O, charge 0, SMILES [H]O[H]

The same reaction in each source database:
- BiGG BIOMASS_Ec_SynAuto (Autotrophic Biomass Ecuation): 53.35 ADP C10H12N5O10P2 [cytosol] + 53.35 H+ [cytosol] + 53.3462 Phosphate [cytosol] + 0.63107 Diphosphate [cytosol] = BIOMASS [cytosol] + 0.000223 10-Formyltetrahydrofolate [cytosol] + 0.000223 5-Methyltetrahydrofolate [cytosol] + 0.000279 Acetyl-CoA [cytosol] + 0.000223 Adenosylcobalamin [cytosol] + 0.39075 L-Alanine [cytosol] + 0.000223 S-Adenosyl-L-methionine [cytosol] + 0.23195 L-Arginine [cytosol] + 0.18658 L-Asparagine [cytosol] + 0.23149 L-Aspartate [cytosol] + 53.4862 ATP C10H12N5O13P3 [cytosol] + 0.004512 Calcium [cytosol] + 0.000223 Chorismate [cytosol] + 0.0001675 Coenzyme A [cytosol] + 0.0030293 Co2+ [cytosol] + 0.1241 CTP C9H12N3O14P3 [cytosol] + 0.003008 Copper [cytosol] + 0.045834 L-Cysteine [cytosol] + 0.026311 DATP C10H12N5O12P3 [cytosol] + 0.024022 DCTP C9H12N3O13P3 [cytosol] + 0.024092 DGTP C10H12N5O13P3 [cytosol] + 0.026402 DTTP C10H13N2O14P3 [cytosol] + 0.0002233 Flavin adenine dinucleotide oxidized [cytosol] + 0.006816 Fe2+ mitochondria [cytosol] + 0.006816 Iron (Fe3+) [cytosol] + 0.25602 L-Glutamine [cytosol] + 0.27871 L-Glutamate [cytosol] + 0.33982 Glycine [cytosol] + 0.21031 Glycogen C6H10O5 [cytosol] + 0.000223 Reduced glutathione [cytosol] + 0.13259 GTP C10H12N5O14P3 [cytosol] + 48.7499 H2O H2O [cytosol] + 0.000223 Heme O C49H56FeN4O5 [cytosol] + 0.085649 L-Histidine [cytosol] + 0.28889 L-Isoleucine [cytosol] + 0.1692 Potassium [cytosol] + 0.52501 L-Leucine [cytosol] + 0.025228 Lipid A Disaccharide [cytosol] + 0.1926 L-Lysine [cytosol] + 3.1267e-05 Malonyl CoA C24H33N7O19P3S [cytosol] + 0.090279 L-Methionine [cytosol] + 0.0075733 Magnesium [cytosol] + 0.0002233 5,10-Methylenetetrahydrofolate [cytosol] + 0.003029 Manganese [cytosol] + 0.0030293 Molybdate [cytosol] + 0.003787 Sodium [cytosol] + 0.0017867 Nicotinamide adenine dinucleotide [cytosol] + 4.4667e-05 Nicotinamide adenine dinucleotide - reduced [cytosol] + 0.00011167 Nicotinamide adenine dinucleotide phosphate [cytosol] + 0.000335 Nicotinamide adenine dinucleotide phosphate - reduced [cytosol] + 0.01136 Ammonium [cytosol] + 0.0079965 Phosphatidylglycerol (dihexadecanoyl, n-C16:0) [cytosol] + 0.00013632 Phosphatidylglycerol (dihexadec-9-enoyl, n-C16:1) [cytosol] + 0.00027416 Phosphatidylglycerol (dioctadecanoyl, n-C18:0) [cytosol] + 0.00051025 Phosphatidylglycerol (dioctadec-11-enoyl, n-C18:1) [cytosol] + 0.18473 L-Phenylalanine [cytosol] + 0.00022333 Protoheme C34H30FeN4O4 [cytosol] + 0.23611 L-Proline [cytosol] + 0.03327 Putrescine [cytosol] + 0.00022333 Riboflavin C17H20N4O6 [cytosol] + 0.26713 L-Serine [cytosol] + 0.003787 Sulfate [cytosol] + 0.0067443 Spermidine [cytosol] + 9.8267e-05 Succinyl-CoA [cytosol] + 0.00022333 5,6,7,8-Tetrahydrofolate [cytosol] + 0.25278 L-Threonine [cytosol] + 0.071297 L-Tryptophan [cytosol] + 0.13426 L-Tyrosine [cytosol] + 5.353e-05 Undecaprenyl diphosphate [cytosol] + 0.13735 UTP C9H11N2O15P3 [cytosol] + 0.31019 L-Valine [cytosol] + 0.003008 Zinc [cytosol] + 0.000223 Heme A C49H55FeN4O6 [cytosol] + 0.0034222 Beta-Carotene [cytosol] + 0.0029056 Zeaxanthin [cytosol] + 0.0025182 Echinenone [cytosol] + 0.021191 Chlorophyll a [cytosol] + 0.030329 1,2-Diacyl-3-beta-D-galactosyl-sn-glycerol (n-C16) [cytosol] + 0.020767 Digalactosyl-diacylglycerol(n-C16) [cytosol] + 0.0017653 1,2-Diacyl-3-beta-D-galactosyl-sn-glycerol (n-C16 1) [cytosol] + 0.0015338 Digalactosyl-diacylglycerol(n-C16 1) [cytosol] + 7.8137e-05 1,2-Diacyl-3-beta-D-galactosyl-sn-glycerol (n-C18 0) [cytosol] + 0.0003552 Digalactosyl-diacylglycerol(n-C18 0) [cytosol] + 0.00072349 1,2-Diacyl-3-beta-D-galactosyl-sn-glycerol (n-C18 1) [cytosol] + 0.00046418 Digalactosyl-diacylglycerol(n-C18 1) [cytosol] + 0.00072349 1,2-Diacyl-3-beta-D-galactosyl-sn-glycerol (n-C18 1) [cytosol] + 0.00046418 Digalactosyl-diacylglycerol(n-C18 1) [cytosol] + 0.0096572 1,2-Diacyl-3-beta-D-galactosyl-sn-glycerol (n-C18 2) [cytosol] + 0.0053017 Digalactosyl-diacylglycerol(n-C18 2) [cytosol] + 0.014397 1,2-Diacyl-3-beta-D-galactosyl-sn-glycerol (n-C18 3) [cytosol] + 0.011532 Digalactosyl-diacylglycerol(n-C18 3) [cytosol] + 7.2349e-05 1,2-Diacyl-3-beta-D-galactosyl-sn-glycerol (n-C18 3) [cytosol] + 0.00015136 Digalactosyl-diacylglycerol(n-C18 3) [cytosol] + 0.00043409 1,2-Diacyl-3-beta-D-galactosyl-sn-glycerol (n-C18 4) [cytosol] + 0.00062563 Digalactosyl-diacylglycerol(n-C18 4) [cytosol] + 0.0016142 Gamma-Carotene [cytosol] + 0.00051025 Phosphatidylglycerol (dioctadec-9-enoyl, n-C18 1) [cytosol] + 0.0051823 Phosphatidylglycerol (dioctadec-9-12-dienoyl, n-C18 2) [cytosol] + 1e-06 Phosphatidylglycerol (dioctadec-6-9-12-trienoyl, n-C18 3) [cytosol] + 0.0012947 Phosphatidylglycerol (dioctadec-9-12-15-trienoyl, n-C18 3) [cytosol] + 1e-06 Phosphatidylglycerol (dioctadec-6-9-12-15-tetraenoyl, n-C18 4) [cytosol] + 0.025228 Peptidoglycan subunit of Synechocystis sp. PCC8603 [periplasm] + 0.023887 Sulfoquinovosyldiacylglycerol (n-C16 0) [cytosol] + 0.0027596 Sulfoquinovosyldiacylglycerol (n-C16 1) [cytosol] + 0.00025246 Sulfoquinovosyldiacylglycerol (n-C18 3) [cytosol] + 0.00052434 Sulfoquinovosyldiacylglycerol (n-C18 0) [cytosol] + 0.0030684 Sulfoquinovosyldiacylglycerol (n-C18 1) [cytosol] + 0.0030684 Sulfoquinovosyldiacylglycerol (n-C18 1) [cytosol] + 0.0081564 Sulfoquinovosyldiacylglycerol (n-C18 2) [cytosol] + 0.00034956 Sulfoquinovosyldiacylglycerol (n-C18 3) [cytosol] + 1e-06 Sulfoquinovosyldiacylglycerol (n-C18 4) [cytosol] + 1.4478e-05 Gamma-Tocopherol [cytosol] + 0.00026324 Alpha-Tocopherol [cytosol] + 0.00022376 Delta-Tocopherol [cytosol] + 1.4478e-05 Beta-Tocopherol [cytosol] + 0.0016444 Phylloquinone [cytosol]
